Pathway: NAD(+) biosynthesis
Organism: Streptococcus equi subsp. zooepidemicus (strain H70)

Class: Cofactor biosynthesis

Sub-pathway: NAD(+) from deamido-NAD(+) (ammonia route)
Step 1 of 1: NH(3)-dependent NAD(+) synthetase, gene nadE (SZO_03930), UniProt C0MGX1, EC 6.3.1.5
  deamido-NAD(+) + NH4(+) + ATP = AMP + diphosphate + NAD(+) + H(+) [RHEA:21188]
  Function: Catalyzes the ATP-dependent amidation of deamido-NAD to form NAD. Uses ammonia as a nitrogen source.
  Evidence for the pathway: by sequence model
